HES2: innate immunity interactions
Curated in InnateDB. Organism: Homo sapiens.

SIRT1 interacts with HES2 (physical association). anti tag coimmunoprecipitation, epithelial cell, embryonic kidney cell line, PMID 12535671
SIRT1 physically interacts with HES2 (physical interaction). pull down, PMID 12535671